# N1b-N1d:*+*-C1b+C1b:C1b+C1b-C1b+C1b
KEGG reaction class RC03374 (atom-type changes at the reaction centre, the different atoms and the matched atoms)

## Substrate-product pairs
* Spermidine / N4-Bis(aminopropyl)spermidine

## Reactions
* 2 S-Adenosylmethioninamine + Spermidine <=> 2 5'-Methylthioadenosine + N4-Bis(aminopropyl)spermidine (R11154)
